Curated chemical-gene interactions, Comparative Toxicogenomics Database
Organism: Mus musculus

Interactions in context:
- XDH protein results in increased reduction of the compound (PMID 15932950)

Compound: 2-nitrofluorene (MeSH C019499)
